MNXR199490: reaction in the MetaNetX namespace

Reaction: 4-(1-methylpyrrolidin-2-yl)-3-oxobutanoate + 1-methylpyrrolinium = CO2 + H(+) + cuscohygrine
Mass and charge balanced.

The same reaction in each source database:
- MetaCyc RXN-22719: 4-(1-methyl-2-pyrrolidinyl)-3-oxobutanoate + 1-methylpyrrolinium + H+ => cuscohygrine + CO2
